Thiamine diphosphate biosynthesis in Streptococcus pyogenes serotype M1

Class: Cofactor biosynthesis

Member: Probable tRNA sulfurtransferase, gene thiI (SPy_0817), UniProt Q9A0D8, EC 2.8.1.4
  [ThiI sulfur-carrier protein]-S-sulfanyl-L-cysteine + a uridine in tRNA + 2 reduced [2Fe-2S]-[ferredoxin] + ATP + H(+) = [ThiI sulfur-carrier protein]-L-cysteine + a 4-thiouridine in tRNA + 2 oxidized [2Fe-2S]-[ferredoxin] + AMP + diphosphate [RHEA:24176]
  [ThiS sulfur-carrier protein]-C-terminal Gly-Gly-AMP + S-sulfanyl-L-cysteinyl-[cysteine desulfurase] + AH2 = [ThiS sulfur-carrier protein]-C-terminal-Gly-aminoethanethioate + L-cysteinyl-[cysteine desulfurase] + A + AMP + 2 H(+) [RHEA:43340]
  Location: Cytoplasm
  Function: Catalyzes the ATP-dependent transfer of a sulfur to tRNA to produce 4-thiouridine in position 8 of tRNAs, which functions as a near-UV photosensor. Also catalyzes the transfer of sulfur to the sulfur carrier protein ThiS, forming ThiS-thiocarboxylate. This is a step in the synthesis of thiazole, in the thiamine biosynthesis pathway. The sulfur is donated as persulfide by IscS.
  Evidence for the pathway: by sequence model
